Causal activity model. Organism: Danio rerio.

1. activity of esr2b [mutant phenotype: PMID 32060934]
   is causally upstream of or within liver development [mutant phenotype: PMID 32060934]

Gene products: esr2b

Model: liver development enabled by esr2b Drer